PDRG1 (p53 and DNA-damage regulated 1)
Signalling relations curated in SPIKE. Organism: Homo sapiens.

Interacts with: MAP3K3 (Y2H) [PMID 14743216, 17145710]